TRMT10C
Organism: Homo sapiens
Identifier: Q7L0Y3
Protein name: tRNA methyltransferase 10 homolog C

Regulation collected from pathway and interaction resources:
1. Binding partners, no direction known: HSD17B10 [HINT, IntAct, SPIKE; PMID 18984158, 29880640, 33961781, 34489609]

Intercellular roles and location: intracellular